MNXR104544: CMP-N-acetylneuraminate-beta-galactosamide-alpha-2,3-sialyltransferase, Golgi apparatus

Reaction: CMP (MNXM1103302) + GM1b (MNXM735779) = CMP-N-acetyl-beta-neuraminate (MNXM1103953) + Gibberellin A1(1-) (MNXM731929)
Not balanced or not checked.
Compounds:
- CMP (MNXM1103302; chebi:60377), C9H12N3O8P, charge -2, SMILES NC1=NC(=O)N([C@@H]2O[C@H](COP(=O)([O-])[O-])[C@@H](O)[C@H]2O)C=C1
- GM1b (MNXM735779; biggM:gm1b_cho)
- CMP-N-acetyl-beta-neuraminate (MNXM1103953; chebi:57812), C20H29N4O16P, charge -2, SMILES CC(=O)N[C@H]1[C@H]([C@H](O)[C@H](O)CO)O[C@](OP(=O)([O-])OC[C@H]2O[C@@H](N3C=CC(N)=NC3=O)[C@H](O)[C@@H]2O)(C(=O)[O-])C[C@@H]1O
- Gibberellin A1(1-) (MNXM731929; biggM:ga1_cho)

The same reaction in each source database:
- BiGG ST3GAL21g_cho (CMP-N-acetylneuraminate-beta-galactosamide-alpha-2,3-sialyltransferase, Golgi apparatus): H+ + CMP C9H12N3O8P + GM1b = CMP-N-acetylneuraminate + Gibberellin A1(1-)
